Causal activity model. Organism: Saccharomyces cerevisiae S288C.

1. protein tyrosine phosphatase activity, enabled by PTP2 [PMID 10523653]
   occurs in: nucleus [PMID 10523653]
   part of: negative regulation of cell integrity MAPK cascade (part of fungal-type cell wall organization or biogenesis; input SLT2) [PMID 9224718]
2. protein tyrosine phosphatase activity, enabled by PTP3 [PMID 9224718]
   occurs in: cytoplasm [PMID 10523653]
   part of: negative regulation of cell integrity MAPK cascade (part of fungal-type cell wall organization or biogenesis; input SLT2) [PMID 9224718]

Gene products: PTP2, PTP3, SLT2

Model: enabled by PTP2 Scer